Phosphatidylethanolamine Biosynthesis PE(9M5/11M5) (SMP0030400, PW031282)

Organism: Homo sapiens
Category: Metabolite Pathway / Metabolic

Description
Phosphatidylethanolamines (PE) are a class of phospholipids that incorporate a phosphoric acid headgroup into a diacylglycerol backbone. They are the second most abundant phospholipid in eukaryotic cell membranes, and contrary to phosphatidylcholine, it is concentrated with phosphatidylserine in the cell membrane's inner leaflet. In Homo sapiens, there exist two phosphatidylethanolamine biosynthesis pathways. In the visualization, all enzymes that are dark green in colour are membrane-localized. The first pathway synthesizes phosphatidylethanolamine from ethanolamine via the Kennedy pathway. First, the cytosol-localized enzyme choline/ethanolamine kinase catalyzes the conversion of choline into phosphocholine. Second, choline-phosphate cytidylyltransferase, localized to the endoplasmic reticulum membrane, catalyzes the conversion of phosphocholine to CDP-choline. Last, choline/ethanolaminephosphotransferase catalyzes phosphatidylcholine biosynthesis from CDP-choline. It requires either magnesium or manganese ions as cofactors. Phosphatidylethanolamine is also synthesized from phosphatidylserine at the mitochondrial inner membrane by phosphatidylserine decarboxylase. Phosphatidylserine, itself, is synthesized using a base-exchange reaction with phosphatidylcholine. This reaction is catalyzed by phosphatidylserine synthase which is located in the endoplasmic reticulum membrane.

Proteins
Phosphatidylserine synthase 1 (PTDSS1, P48651); Phosphatidylserine decarboxylase proenzyme (PISD, Q9UG56); Ethanolamine-phosphate cytidylyltransferase (PCYT2, Q99447); Choline/ethanolaminephosphotransferase 1 (CEPT1, Q9Y6K0); Choline kinase alpha (CHKA, P35790)

Metabolites
Adenosine diphosphate; Adenosine triphosphate; CDP-Ethanolamine; Carbon dioxide; Choline; Cytidine monophosphate; Cytidine triphosphate; DG(9M5/11M5/0:0); Ethanolamine; Hydrogen Ion; L-Serine; O-Phosphoethanolamine; PC(9M5/11M5); PE(9M5/11M5); PS(9M5/11M5); Pyrophosphate

Reactions and transport
1. PC(9M5/11M5) + L-Serine => Choline + PS(9M5/11M5); catalysed by Phosphatidylserine synthase 1 (PTDSS1); EC 2.7.8.-
2. PS(9M5/11M5) => PE(9M5/11M5) + Carbon dioxide; catalysed by Phosphatidylserine decarboxylase proenzyme (PISD)
3. Ethanolamine + Adenosine triphosphate => Adenosine diphosphate + Hydrogen Ion + O-Phosphoethanolamine; catalysed by Choline kinase alpha (CHKA); EC 2.7.1.82
4. Cytidine triphosphate + O-Phosphoethanolamine => CDP-Ethanolamine + Pyrophosphate; catalysed by Ethanolamine-phosphate cytidylyltransferase (PCYT2); EC 2.7.7.14
5. DG(9M5/11M5/0:0) + CDP-Ethanolamine => Cytidine monophosphate + PE(9M5/11M5); catalysed by Choline/ethanolaminephosphotransferase 1 (CEPT1)

Linked pathways
Phosphatidylcholine Biosynthesis via PC(9M5/11M5)

References
PMID 22791820, PMID 10893425, PMID 19915674, PMID 1618328, PMID 16554811, PMID 15489334, PMID 9083101, PMID 14702039